MNXR143670: thiocarboxylated molybdopterin synthase:cyclic pyranopterin phosphate sulfurtransferase

Reaction: 2 Sulfur-carrier protein + molybdopterin = precursor Z hydrate + 2 C-terminal N-glycylaminoethanethioic S-acid residue
Not balanced or not checked.
EC numbers: 2.8.1.12 (molybdopterin synthase)

The same reaction in each source database:
- KEGG R09395 (thiocarboxylated molybdopterin synthase:cyclic pyranopterin phosphate sulfurtransferase): Precursor Z + 2 Thiocarboxy-[sulfur-carrier protein] <=> Molybdopterin + 2 Sulfur-carrier protein
